FAM234A
Organism: Homo sapiens
Identifier: Q9H0X4
Protein name: Protein FAM234A

Regulation collected from pathway and interaction resources:
FOXP3 (Forkhead box protein P3) regulates transcription of FAM234A [HTRIdb; PMID 20554955]

Intercellular roles and location: transmembrane, transmembrane predicted